A KEGG reference pathway (all organisms) (part 2 of 2)

Reaction sequence 2:
(16) 3-Oxodecanoyl-CoA <=> Octanoyl-CoA + Acetyl-CoA. Reaction R03778: Octanoyl-CoA + Acetyl-CoA <=> CoA + 3-Oxodecanoyl-CoA [EC 2.3.1.16]. Catalysed by acetyl-CoA acyltransferase (fadA, fadI, K00632); acetyl-CoA acyltransferase 2 (ACAA2, K07508); acetyl-CoA acyltransferase (HADHB, K07509); acetyl-CoA acyltransferase 1 (ACAA1, POT1, K07513).
(17) Octanoyl-CoA => trans-Oct-2-enoyl-CoA. Reaction R03777: Octanoyl-CoA + FAD <=> trans-Oct-2-enoyl-CoA + FADH2 [EC 1.3.3.6, 1.3.8.7, 1.3.8.8, 1.3.99.-]. Catalysed by acyl-CoA oxidase (ACOX1_3, POX1, K00232); acyl-CoA dehydrogenase (ACADM, acd, K00249); long-chain-acyl-CoA dehydrogenase (ACADL, K00255); acyl-CoA dehydrogenase (fadE, K06445).
(18) trans-Oct-2-enoyl-CoA <=> (S)-3-Hydroxyoctanoyl-CoA. Reaction R04746: (S)-3-Hydroxyoctanoyl-CoA <=> trans-Oct-2-enoyl-CoA + H2O [EC 4.2.1.17, 4.2.1.74]. Catalysed by enoyl-CoA hydratase (paaF, echA, K01692); 3-hydroxyacyl-CoA dehydrogenase / enoyl-CoA hydratase / 3-hydroxybutyryl-CoA epimerase (fadJ, K01782); 3-hydroxyacyl-CoA dehydrogenase / enoyl-CoA hydratase / 3-hydroxybutyryl-CoA epimerase / enoyl-CoA isomerase (fadB, K01825); enoyl-CoA hydratase (ECHS1, K07511); enoyl-CoA hydratase / 3-hydroxyacyl-CoA dehydrogenase / 3,2-trans-enoyl-CoA isomerase (EHHADH, K07514); enoyl-CoA hydratase / long-chain 3-hydroxyacyl-CoA dehydrogenase (HADHA, K07515); enoyl-CoA hydratase/3-hydroxyacyl-CoA dehydrogenase (MFP2, K10527); enoyl-CoA hydratase (fadB, K13767).
(19) (S)-3-Hydroxyoctanoyl-CoA <=> 3-Oxooctanoyl-CoA. Reaction R04745: (S)-3-Hydroxyoctanoyl-CoA + NAD+ <=> 3-Oxooctanoyl-CoA + NADH + H+ [EC 1.1.1.211, 1.1.1.35]. Catalysed by 3-hydroxyacyl-CoA dehydrogenase (HADH, K00022); 3-hydroxyacyl-CoA dehydrogenase / enoyl-CoA hydratase / 3-hydroxybutyryl-CoA epimerase (fadJ, K01782); 3-hydroxyacyl-CoA dehydrogenase / enoyl-CoA hydratase / 3-hydroxybutyryl-CoA epimerase / enoyl-CoA isomerase (fadB, K01825); enoyl-CoA hydratase / 3-hydroxyacyl-CoA dehydrogenase / 3,2-trans-enoyl-CoA isomerase (EHHADH, K07514); enoyl-CoA hydratase / long-chain 3-hydroxyacyl-CoA dehydrogenase (HADHA, K07515); 3-hydroxyacyl-CoA dehydrogenase (fadN, K07516); enoyl-CoA hydratase/3-hydroxyacyl-CoA dehydrogenase (MFP2, K10527).
(20) 3-Oxooctanoyl-CoA <=> Hexanoyl-CoA + Acetyl-CoA. Reaction R04747: Hexanoyl-CoA + Acetyl-CoA <=> CoA + 3-Oxooctanoyl-CoA [EC 2.3.1.16]. Catalysed by acetyl-CoA acyltransferase (fadA, fadI, K00632); acetyl-CoA acyltransferase 2 (ACAA2, K07508); acetyl-CoA acyltransferase (HADHB, K07509); acetyl-CoA acyltransferase 1 (ACAA1, POT1, K07513).
(21) Hexanoyl-CoA => trans-Hex-2-enoyl-CoA. Reaction R04751: Hexanoyl-CoA + FAD <=> trans-Hex-2-enoyl-CoA + FADH2 [EC 1.3.3.6, 1.3.8.1, 1.3.8.5, 1.3.8.7, 1.3.8.8, 1.3.99.-]. Catalysed by acyl-CoA oxidase (ACOX1_3, POX1, K00232); butyryl-CoA dehydrogenase (ACADS, bcd, K00248); acyl-CoA dehydrogenase (ACADM, acd, K00249); long-chain-acyl-CoA dehydrogenase (ACADL, K00255); acyl-CoA dehydrogenase (fadE, K06445); short-chain 2-methylacyl-CoA dehydrogenase (ACADSB, K09478).
(22) trans-Hex-2-enoyl-CoA <=> (S)-Hydroxyhexanoyl-CoA. Reaction R04749: (S)-Hydroxyhexanoyl-CoA <=> trans-Hex-2-enoyl-CoA + H2O [EC 4.2.1.17, 4.2.1.74]. Catalysed by enoyl-CoA hydratase (paaF, echA, K01692); 3-hydroxyacyl-CoA dehydrogenase / enoyl-CoA hydratase / 3-hydroxybutyryl-CoA epimerase (fadJ, K01782); 3-hydroxyacyl-CoA dehydrogenase / enoyl-CoA hydratase / 3-hydroxybutyryl-CoA epimerase / enoyl-CoA isomerase (fadB, K01825); enoyl-CoA hydratase (ECHS1, K07511); enoyl-CoA hydratase / 3-hydroxyacyl-CoA dehydrogenase / 3,2-trans-enoyl-CoA isomerase (EHHADH, K07514); enoyl-CoA hydratase / long-chain 3-hydroxyacyl-CoA dehydrogenase (HADHA, K07515); enoyl-CoA hydratase/3-hydroxyacyl-CoA dehydrogenase (MFP2, K10527).
(23) (S)-Hydroxyhexanoyl-CoA <=> 3-Oxohexanoyl-CoA. Reaction R04748: (S)-Hydroxyhexanoyl-CoA + NAD+ <=> 3-Oxohexanoyl-CoA + NADH + H+ [EC 1.1.1.211, 1.1.1.35]. Catalysed by 3-hydroxyacyl-CoA dehydrogenase (HADH, K00022); 3-hydroxyacyl-CoA dehydrogenase / enoyl-CoA hydratase / 3-hydroxybutyryl-CoA epimerase (fadJ, K01782); 3-hydroxyacyl-CoA dehydrogenase / enoyl-CoA hydratase / 3-hydroxybutyryl-CoA epimerase / enoyl-CoA isomerase (fadB, K01825); enoyl-CoA hydratase / 3-hydroxyacyl-CoA dehydrogenase / 3,2-trans-enoyl-CoA isomerase (EHHADH, K07514); enoyl-CoA hydratase / long-chain 3-hydroxyacyl-CoA dehydrogenase (HADHA, K07515); 3-hydroxyacyl-CoA dehydrogenase (fadN, K07516); enoyl-CoA hydratase/3-hydroxyacyl-CoA dehydrogenase (MFP2, K10527).
(24) 3-Oxohexanoyl-CoA <=> Butanoyl-CoA + Acetyl-CoA. Reaction R01177: Acetyl-CoA + Butanoyl-CoA <=> CoA + 3-Oxohexanoyl-CoA [EC 2.3.1.16, 2.3.1.9]. Catalysed by acetyl-CoA C-acetyltransferase (ACAT, atoB, K00626); acetyl-CoA acyltransferase (fadA, fadI, K00632); acetyl-CoA acyltransferase 2 (ACAA2, K07508); acetyl-CoA acyltransferase (HADHB, K07509); acetyl-CoA acyltransferase 1 (ACAA1, POT1, K07513).
(25) Butanoyl-CoA <=> Crotonoyl-CoA. Reaction R01175: Butanoyl-CoA + FAD <=> FADH2 + Crotonoyl-CoA [EC 1.3.3.6, 1.3.8.1, 1.3.8.7, 1.3.99.-]. Catalysed by acyl-CoA oxidase (ACOX1_3, POX1, K00232); butyryl-CoA dehydrogenase (ACADS, bcd, K00248); acyl-CoA dehydrogenase (ACADM, acd, K00249); acyl-CoA dehydrogenase (fadE, K06445); short-chain 2-methylacyl-CoA dehydrogenase (ACADSB, K09478).
(26) Crotonoyl-CoA <=> (S)-3-Hydroxybutanoyl-CoA. Reaction R03026: (S)-3-Hydroxybutanoyl-CoA <=> Crotonoyl-CoA + H2O [EC 4.2.1.150, 4.2.1.17]. Catalysed by enoyl-CoA hydratase (paaF, echA, K01692); 3-hydroxyacyl-CoA dehydrogenase / enoyl-CoA hydratase / 3-hydroxybutyryl-CoA epimerase (fadJ, K01782); 3-hydroxyacyl-CoA dehydrogenase / enoyl-CoA hydratase / 3-hydroxybutyryl-CoA epimerase / enoyl-CoA isomerase (fadB, K01825); enoyl-CoA hydratase (ECHS1, K07511); enoyl-CoA hydratase / 3-hydroxyacyl-CoA dehydrogenase / 3,2-trans-enoyl-CoA isomerase (EHHADH, K07514); enoyl-CoA hydratase / long-chain 3-hydroxyacyl-CoA dehydrogenase (HADHA, K07515); enoyl-CoA hydratase/3-hydroxyacyl-CoA dehydrogenase (MFP2, K10527); enoyl-CoA hydratase (fadB, K13767).
(27) (S)-3-Hydroxybutanoyl-CoA <=> Acetoacetyl-CoA. Reaction R01975: (S)-3-Hydroxybutanoyl-CoA + NAD+ <=> Acetoacetyl-CoA + NADH + H+ [EC 1.1.1.35]. Catalysed by 3-hydroxyacyl-CoA dehydrogenase (HADH, K00022); 3-hydroxyacyl-CoA dehydrogenase / enoyl-CoA hydratase / 3-hydroxybutyryl-CoA epimerase (fadJ, K01782); 3-hydroxyacyl-CoA dehydrogenase / enoyl-CoA hydratase / 3-hydroxybutyryl-CoA epimerase / enoyl-CoA isomerase (fadB, K01825); enoyl-CoA hydratase / 3-hydroxyacyl-CoA dehydrogenase / 3,2-trans-enoyl-CoA isomerase (EHHADH, K07514); 3-hydroxyacyl-CoA dehydrogenase (fadN, K07516); enoyl-CoA hydratase/3-hydroxyacyl-CoA dehydrogenase (MFP2, K10527).
(28) Acetoacetyl-CoA <=> Acetyl-CoA. Reaction R00238: 2 Acetyl-CoA <=> CoA + Acetoacetyl-CoA [EC 2.3.1.16, 2.3.1.9]. Catalysed by acetyl-CoA C-acetyltransferase (ACAT, atoB, K00626); acetyl-CoA acyltransferase (fadA, fadI, K00632); acetyl-CoA acyltransferase 2 (ACAA2, K07508); acetyl-CoA acyltransferase (HADHB, K07509); acetyl-CoA acyltransferase 1 (ACAA1, POT1, K07513).

Reaction sequence 3:
(1) Acyl-CoA + Acetyl-CoA => 3-Oxoacyl-CoA. Reaction R00391: Acyl-CoA + Acetyl-CoA <=> CoA + 3-Oxoacyl-CoA [EC 2.3.1.16]. Catalysed by acetyl-CoA acyltransferase 2 (ACAA2, K07508); acetyl-CoA acyltransferase (HADHB, K07509).
(2) 3-Oxoacyl-CoA => (3S)-3-Hydroxyacyl-CoA. Reaction R01778: (3S)-3-Hydroxyacyl-CoA + NAD+ <=> 3-Oxoacyl-CoA + NADH + H+ [EC 1.1.1.211, 1.1.1.35]. Catalysed by 3-hydroxyacyl-CoA dehydrogenase (HADH, K00022); enoyl-CoA hydratase / long-chain 3-hydroxyacyl-CoA dehydrogenase (HADHA, K07515).
(3) (3S)-3-Hydroxyacyl-CoA => trans-2,3-Dehydroacyl-CoA. Reaction R02685: (3S)-3-Hydroxyacyl-CoA <=> trans-2,3-Dehydroacyl-CoA + H2O [EC 4.2.1.17, 4.2.1.74]. Catalysed by enoyl-CoA hydratase (ECHS1, K07511); enoyl-CoA hydratase / long-chain 3-hydroxyacyl-CoA dehydrogenase (HADHA, K07515).
(4) trans-2,3-Dehydroacyl-CoA => Acyl-CoA. Reaction R07162: Acyl-CoA + NADP+ <=> trans-2,3-Dehydroacyl-CoA + NADPH + H+ [EC 1.3.1.38]. Catalysed by mitochondrial enoyl-[acyl-carrier protein] reductase / trans-2-enoyl-CoA reductase (MECR, NRBF1, K07512).
(5) From the substrate of step 1: Butanoyl-CoA + Acetyl-CoA <=> 3-Oxohexanoyl-CoA. Reaction R01177 (ACAT, fadA, ACAA2, HADHB, ACAA1), as in step 24 of reaction sequence 2.
(6) 3-Oxohexanoyl-CoA <=> (S)-Hydroxyhexanoyl-CoA. Reaction R04748 (HADH, fadJ, fadB, EHHADH, HADHA, fadN, MFP2), as in step 23 of reaction sequence 2.
(7) (S)-Hydroxyhexanoyl-CoA <=> trans-Hex-2-enoyl-CoA. Reaction R04749 (paaF, fadJ, fadB, ECHS1, EHHADH, HADHA, MFP2), as in step 22 of reaction sequence 2.
(8) trans-Hex-2-enoyl-CoA => Hexanoyl-CoA. Reaction R06985: trans-Hex-2-enoyl-CoA + NADPH + H+ <=> Hexanoyl-CoA + NADP+ [EC 1.3.1.38, 1.3.1.8]. Catalysed by mitochondrial enoyl-[acyl-carrier protein] reductase / trans-2-enoyl-CoA reductase (MECR, NRBF1, K07512).
(9) Hexanoyl-CoA + Acetyl-CoA <=> 3-Oxooctanoyl-CoA. Reaction R04747 (fadA, ACAA2, HADHB, ACAA1), as in step 20 of reaction sequence 2.
(10) 3-Oxooctanoyl-CoA <=> (S)-3-Hydroxyoctanoyl-CoA. Reaction R04745 (HADH, fadJ, fadB, EHHADH, HADHA, fadN, MFP2), as in step 19 of reaction sequence 2.
(11) (S)-3-Hydroxyoctanoyl-CoA <=> trans-Oct-2-enoyl-CoA. Reaction R04746 (paaF, fadJ, fadB, ECHS1, EHHADH, HADHA, MFP2), as in step 18 of reaction sequence 2.
(12) trans-Oct-2-enoyl-CoA => Octanoyl-CoA. Reaction R03776: Octanoyl-CoA + NADP+ <=> trans-Oct-2-enoyl-CoA + NADPH + H+ [EC 1.3.1.38, 1.3.1.8]. Catalysed by mitochondrial enoyl-[acyl-carrier protein] reductase / trans-2-enoyl-CoA reductase (MECR, NRBF1, K07512).
(13) Octanoyl-CoA + Acetyl-CoA <=> 3-Oxodecanoyl-CoA. Reaction R03778 (fadA, ACAA2, HADHB, ACAA1), as in step 16 of reaction sequence 2.
(14) 3-Oxodecanoyl-CoA <=> (S)-Hydroxydecanoyl-CoA. Reaction R04743 (HADH, EHHADH, HADHA, fadN, MFP2), as in step 15 of reaction sequence 2.
(15) (S)-Hydroxydecanoyl-CoA <=> trans-Dec-2-enoyl-CoA. Reaction R04744 (paaF, fadJ, fadB, ECHS1, EHHADH, HADHA, MFP2), as in step 14 of reaction sequence 2.
(16) trans-Dec-2-enoyl-CoA => Decanoyl-CoA. Reaction R04753: Decanoyl-CoA + NADP+ <=> trans-Dec-2-enoyl-CoA + NADPH + H+ [EC 1.3.1.38, 1.3.1.8]. Catalysed by mitochondrial enoyl-[acyl-carrier protein] reductase / trans-2-enoyl-CoA reductase (MECR, NRBF1, K07512).
(17) Decanoyl-CoA + Acetyl-CoA <=> 3-Oxododecanoyl-CoA. Reaction R04742 (fadA, ACAA2, HADHB, ACAA1), as in step 12 of reaction sequence 2.
(18) 3-Oxododecanoyl-CoA <=> (S)-3-Hydroxydodecanoyl-CoA. Reaction R04741 (HADH, fadJ, fadB, EHHADH, HADHA, fadN, MFP2), as in step 11 of reaction sequence 2.
(19) (S)-3-Hydroxydodecanoyl-CoA <=> 2-trans-Dodecenoyl-CoA. Reaction R04170 (paaF, fadJ, fadB, ECHS1, EHHADH, HADHA, MFP2), as in step 10 of reaction sequence 2.
(20) 2-trans-Dodecenoyl-CoA => Lauroyl-CoA. Reaction R03856: Lauroyl-CoA + NADP+ <=> 2-trans-Dodecenoyl-CoA + NADPH + H+ [EC 1.3.1.38, 1.3.1.8]. Catalysed by mitochondrial enoyl-[acyl-carrier protein] reductase / trans-2-enoyl-CoA reductase (MECR, NRBF1, K07512).
(21) Lauroyl-CoA + Acetyl-CoA <=> 3-Oxotetradecanoyl-CoA. Reaction R03858 (fadA, ACAA2, HADHB, ACAA1), as in step 8 of reaction sequence 2.
(22) 3-Oxotetradecanoyl-CoA <=> (S)-3-Hydroxytetradecanoyl-CoA. Reaction R04739 (HADH, fadJ, fadB, EHHADH, HADHA, fadN, MFP2), as in step 7 of reaction sequence 2.
(23) (S)-3-Hydroxytetradecanoyl-CoA <=> trans-Tetradec-2-enoyl-CoA. Reaction R04740 (paaF, fadJ, fadB, ECHS1, EHHADH, HADHA, MFP2), as in step 6 of reaction sequence 2.
(24) trans-Tetradec-2-enoyl-CoA => Tetradecanoyl-CoA. Reaction R03989: Tetradecanoyl-CoA + NADP+ <=> trans-Tetradec-2-enoyl-CoA + NADPH + H+ [EC 1.3.1.38, 1.3.1.8]. Catalysed by mitochondrial enoyl-[acyl-carrier protein] reductase / trans-2-enoyl-CoA reductase (MECR, NRBF1, K07512).
(25) Tetradecanoyl-CoA + Acetyl-CoA <=> 3-Oxopalmitoyl-CoA. Reaction R03991 (fadA, ACAA2, HADHB, ACAA1), as in step 4 of reaction sequence 2.
(26) 3-Oxopalmitoyl-CoA <=> (S)-3-Hydroxyhexadecanoyl-CoA. Reaction R04737 (HADH, fadJ, fadB, EHHADH, HADHA, fadN, MFP2), as in step 3 of reaction sequence 2.
(27) (S)-3-Hydroxyhexadecanoyl-CoA <=> trans-Hexadec-2-enoyl-CoA. Reaction R04738 (paaF, fadJ, fadB, ECHS1, EHHADH, HADHA, MFP2), as in step 2 of reaction sequence 2.
(28) trans-Hexadec-2-enoyl-CoA => Palmitoyl-CoA. Reaction R01278: Palmitoyl-CoA + NADP+ <=> trans-Hexadec-2-enoyl-CoA + NADPH + H+ [EC 1.3.1.38, 1.3.1.8]. Catalysed by mitochondrial enoyl-[acyl-carrier protein] reductase / trans-2-enoyl-CoA reductase (MECR, NRBF1, K07512).

Reaction sequence 4:
(1) (6Z,9Z,12Z,15Z,18Z,21Z)-Tetracosahexaenoyl-CoA => (2E,6Z,9Z,12Z,15Z,18Z,21Z)-Tetracosaheptaenoyl-CoA. Reaction R07934: (6Z,9Z,12Z,15Z,18Z,21Z)-Tetracosahexaenoyl-CoA + Oxygen <=> (2E,6Z,9Z,12Z,15Z,18Z,21Z)-Tetracosaheptaenoyl-CoA + Hydrogen peroxide [EC 1.3.3.6]. Catalysed by acyl-CoA oxidase (ACOX1_3, POX1, K00232).
(2) (2E,6Z,9Z,12Z,15Z,18Z,21Z)-Tetracosaheptaenoyl-CoA => (3R,6Z,9Z,12Z,15Z,18Z,21Z)-3-Hydroxytetracosahexaenoyl-CoA. Reaction R07935: (3R,6Z,9Z,12Z,15Z,18Z,21Z)-3-Hydroxytetracosahexaenoyl-CoA <=> (2E,6Z,9Z,12Z,15Z,18Z,21Z)-Tetracosaheptaenoyl-CoA + H2O [EC 4.2.1.119]. Catalysed by (3R)-3-hydroxyacyl-CoA dehydrogenase / 3a,7a,12a-trihydroxy-5b-cholest-24-enoyl-CoA hydratase / enoyl-CoA hydratase 2 (HSD17B4, K12405).
(3) (3R,6Z,9Z,12Z,15Z,18Z,21Z)-3-Hydroxytetracosahexaenoyl-CoA => (6Z,9Z,12Z,15Z,18Z,21Z)-3-Oxotetracosahexaenoyl-CoA. Reaction R07936: (3R,6Z,9Z,12Z,15Z,18Z,21Z)-3-Hydroxytetracosahexaenoyl-CoA + NAD+ <=> (6Z,9Z,12Z,15Z,18Z,21Z)-3-Oxotetracosahexaenoyl-CoA + NADH + H+ [EC 1.1.1.-]. Catalysed by (3R)-3-hydroxyacyl-CoA dehydrogenase / 3a,7a,12a-trihydroxy-5b-cholest-24-enoyl-CoA hydratase / enoyl-CoA hydratase 2 (HSD17B4, K12405).
(4) (6Z,9Z,12Z,15Z,18Z,21Z)-3-Oxotetracosahexaenoyl-CoA => (4Z,7Z,10Z,13Z,16Z,19Z)-Docosahexaenoyl-CoA. Reaction R07937: (4Z,7Z,10Z,13Z,16Z,19Z)-Docosahexaenoyl-CoA + Acetyl-CoA <=> CoA + (6Z,9Z,12Z,15Z,18Z,21Z)-3-Oxotetracosahexaenoyl-CoA [EC 2.3.1.16, 2.3.1.176]. Catalysed by acetyl-CoA acyltransferase 1 (ACAA1, POT1, K07513); sterol carrier protein 2 (SCP2, SCPX, K08764).
(5) New starting compound: (6Z,9Z,12Z,15Z,18Z)-Tetracosapentaenoyl-CoA => (2E,6Z,9Z,12Z,15Z,18Z)-Tetracosahexaenoyl-CoA. Reaction R07950: (6Z,9Z,12Z,15Z,18Z)-Tetracosapentaenoyl-CoA + Oxygen <=> (2E,6Z,9Z,12Z,15Z,18Z)-Tetracosahexaenoyl-CoA + Hydrogen peroxide [EC 1.3.3.6]. Catalysed by acyl-CoA oxidase (ACOX1_3, POX1, K00232).
(6) (2E,6Z,9Z,12Z,15Z,18Z)-Tetracosahexaenoyl-CoA => (3R,6Z,9Z,12Z,15Z,18Z)-3-Hydroxytetracosapentaenoyl-CoA. Reaction R07951: (3R,6Z,9Z,12Z,15Z,18Z)-3-Hydroxytetracosapentaenoyl-CoA <=> (2E,6Z,9Z,12Z,15Z,18Z)-Tetracosahexaenoyl-CoA + H2O [EC 4.2.1.119]. Catalysed by (3R)-3-hydroxyacyl-CoA dehydrogenase / 3a,7a,12a-trihydroxy-5b-cholest-24-enoyl-CoA hydratase / enoyl-CoA hydratase 2 (HSD17B4, K12405).
(7) (3R,6Z,9Z,12Z,15Z,18Z)-3-Hydroxytetracosapentaenoyl-CoA => (6Z,9Z,12Z,15Z,18Z)-3-Oxotetracosapentaenoyl-CoA. Reaction R07952: (3R,6Z,9Z,12Z,15Z,18Z)-3-Hydroxytetracosapentaenoyl-CoA + NAD+ <=> (6Z,9Z,12Z,15Z,18Z)-3-Oxotetracosapentaenoyl-CoA + NADH + H+ [EC 1.1.1.-]. Catalysed by (3R)-3-hydroxyacyl-CoA dehydrogenase / 3a,7a,12a-trihydroxy-5b-cholest-24-enoyl-CoA hydratase / enoyl-CoA hydratase 2 (HSD17B4, K12405).
(8) (6Z,9Z,12Z,15Z,18Z)-3-Oxotetracosapentaenoyl-CoA => (4Z,7Z,10Z,13Z,16Z)-Docosapentaenoyl-CoA. Reaction R07953: (4Z,7Z,10Z,13Z,16Z)-Docosapentaenoyl-CoA + Acetyl-CoA <=> CoA + (6Z,9Z,12Z,15Z,18Z)-3-Oxotetracosapentaenoyl-CoA [EC 2.3.1.16, 2.3.1.176]. Catalysed by acetyl-CoA acyltransferase 1 (ACAA1, POT1, K07513); sterol carrier protein 2 (SCP2, SCPX, K08764).

Reaction sequence 5:
(1) Acetyl-CoA => Malonyl-CoA. Reaction R00742: ATP + Acetyl-CoA + HCO3- <=> ADP + Orthophosphate + Malonyl-CoA [EC 6.4.1.2]. Catalysed by acetyl-CoA carboxylase, biotin carboxylase subunit (accC, K01961); acetyl-CoA carboxylase carboxyl transferase subunit alpha (accA, K01962); acetyl-CoA carboxylase carboxyl transferase subunit beta (accD, K01963); acetyl-CoA carboxylase biotin carboxyl carrier protein (accB, bccP, K02160); acetyl-CoA carboxylase / biotin carboxylase 1 (ACACA, K11262); acetyl-CoA/propionyl-CoA/long-chain acyl-CoA carboxylase, biotin carboxylase, biotin carboxyl carrier protein (bccA, pccA, K11263); acetyl-CoA/propionyl-CoA carboxylase carboxyl transferase subunit (accD6, K18472).
(2) Malonyl-CoA => Malonyl-[acyl-carrier protein]. Reaction R01626: Malonyl-CoA + Acyl-carrier protein <=> CoA + Malonyl-[acyl-carrier protein] [EC 2.3.1.39, 2.3.1.85, 2.3.1.86, 2.3.1.-]. Catalysed by [acyl-carrier-protein] S-malonyltransferase (fabD, MCAT, K00645); fatty acid synthase, animal type (FASN, K00665); fatty acid synthase subunit beta, fungi type (FAS1, K00668); fatty acid synthase, bacteria type (fas, K11533).
(3) From the substrate of step 1: Acetyl-CoA => Acetyl-[acyl-carrier protein]. Reaction R01624: Acetyl-CoA + Acyl-carrier protein <=> CoA + Acetyl-[acyl-carrier protein] [EC 2.3.1.38, 2.3.1.85, 2.3.1.86, 2.3.1.-]. Catalysed by fatty acid synthase, animal type (FASN, K00665); fatty acid synthase subunit beta, fungi type (FAS1, K00668); fatty acid synthase, bacteria type (fas, K11533).
(4) Acetyl-[acyl-carrier protein] + Malonyl-[acyl-carrier protein] => Acetoacetyl-[acp]. Reaction R04355 (fabB, FASN, FAS2, fabF, fas), as in step 1 of reaction sequence 1.
Alternative to steps 3-4: Acetyl-CoA + Malonyl-[acyl-carrier protein] => Acetoacetyl-[acp]. Reaction R10707: Acetyl-CoA + Malonyl-[acyl-carrier protein] <=> Acetoacetyl-[acp] + CoA + CO2 [EC 2.3.1.180]. Catalysed by 3-oxoacyl-[acyl-carrier-protein] synthase III (fabH, K00648); acetoacetyl-[acyl-carrier protein] synthase (fabY, K18473).

Reaction sequence 6:
(1) Hexadecanoic acid => Palmitoyl-CoA. Reaction R01280: ATP + Hexadecanoic acid + CoA <=> AMP + Palmitoyl-CoA + Diphosphate [EC 6.2.1.3]. Catalysed by long-chain-fatty-acid---CoA ligase (ACSL, fadD, K01897); long-chain-fatty-acid---CoA ligase (ACSBG, K15013); long-chain-fatty-acid---CoA ligase (fadD13, K28161).

Further reactions:
Hexadecanoyl-[acp] => Hexadecanoic acid. Reaction R01706: Hexadecanoyl-[acp] + H2O <=> Acyl-carrier protein + Hexadecanoic acid [EC 2.3.1.85, 3.1.2.14]. Catalysed by fatty acid synthase, animal type (FASN, K00665); fatty acyl-ACP thioesterase B (FATB, K10781).
Hexadecanoyl-[acp] => 3-Oxostearoyl-[acp]. Reaction R07762: Hexadecanoyl-[acp] + Malonyl-[acyl-carrier protein] <=> 3-Oxostearoyl-[acp] + Acyl-carrier protein + CO2 [EC 2.3.1.179, 2.3.1.199, 2.3.1.41, 2.3.1.-]. Catalysed by 3-oxoacyl-[acyl-carrier-protein] synthase I (fabB, K00647); 3-oxoacyl-[acyl-carrier-protein] synthase II (fabF, OXSM, K09458); elongation of very long chain fatty acids protein 6 (ELOVL6, K10203); fatty acid elongase 2 (ELO2, K10245); fatty acid elongase 3 (ELO3, K10246); fatty acid synthase, bacteria type (fas, K11533).
3-Oxostearoyl-[acp] => (3R)-3-Hydroxyoctadecanoyl-[acyl-carrier protein]. Reaction R07763: 3-Oxostearoyl-[acp] + NADPH + H+ <=> (3R)-3-Hydroxyoctadecanoyl-[acyl-carrier protein] + NADP+ [EC 1.1.1.100, 2.3.1.-]. Catalysed by 3-oxoacyl-[acyl-carrier protein] reductase (fabG, OAR1, K00059); fatty acid synthase, bacteria type (fas, K11533).
(3R)-3-Hydroxyoctadecanoyl-[acyl-carrier protein] => (2E)-Octadecenoyl-[acp]. Reaction R07764: (3R)-3-Hydroxyoctadecanoyl-[acyl-carrier protein] <=> (2E)-Octadecenoyl-[acp] + H2O [EC 2.3.1.-, 4.2.1.-]. Catalysed by 3-hydroxyacyl-[acyl-carrier-protein] dehydratase (fabZ, K02372); fatty acid synthase, bacteria type (fas, K11533).
(2E)-Octadecenoyl-[acp] => Octadecanoyl-[acyl-carrier protein]. Reaction R07765: (2E)-Octadecenoyl-[acp] + NADH + H+ <=> Octadecanoyl-[acyl-carrier protein] + NAD+ [EC 1.3.1.9, 1.3.1.-, 2.3.1.-]. Catalysed by enoyl-[acyl-carrier protein] reductase I (fabI, K00208); enoyl-[acyl-carrier protein] reductase II (fabK, K02371); fatty acid synthase, bacteria type (fas, K11533).
Links Octadecanoyl-[acyl-carrier protein] and Oleoyl-[acyl-carrier protein]. Reaction R03370: Octadecanoyl-[acyl-carrier protein] + 2 Reduced ferredoxin + Oxygen + 2 H+ <=> Oleoyl-[acyl-carrier protein] + 2 Oxidized ferredoxin + 2 H2O [EC 1.14.19.2]. Catalysed by acyl-[acyl-carrier protein] desaturase (FAB2, SSI2, K03921); acyl-[acyl-carrier protein] desaturase (desA2, K03922).
Hexadecanoyl-[acp] => Palmitoyl-CoA. Reaction R10700: Hexadecanoyl-[acp] + CoA <=> Palmitoyl-CoA + Acyl-carrier protein [EC 2.3.1.86, 2.3.1.-]. Catalysed by fatty acid synthase subunit beta, fungi type (FAS1, K00668); fatty acid synthase, bacteria type (fas, K11533).
Palmitoyl-CoA => Hexadecanoic acid. Reaction R01274: Palmitoyl-CoA + H2O <=> CoA + Hexadecanoic acid [EC 3.1.2.2, 3.1.2.20, 3.1.2.22, 3.1.2.-]. Catalysed by palmitoyl-protein thioesterase (PPT, K01074).
Palmitoyl-CoA => 3-Oxostearoyl-CoA. Reaction R07758: Malonyl-CoA + Palmitoyl-CoA <=> 3-Oxostearoyl-CoA + CoA + CO2 [EC 2.3.1.199]. Catalysed by elongation of very long chain fatty acids protein 6 (ELOVL6, K10203); fatty acid elongase 2 (ELO2, K10245); fatty acid elongase 3 (ELO3, K10246).
3-Oxostearoyl-CoA => 3-Hydroxyoctadecanoyl-CoA. Reaction R07759: 3-Oxostearoyl-CoA + NADPH + H+ <=> 3-Hydroxyoctadecanoyl-CoA + NADP+ [EC 1.1.1.330]. Catalysed by 17beta-estradiol 17-dehydrogenase / very-long-chain 3-oxoacyl-CoA reductase (HSD17B12, KAR, K10251).
3-Hydroxyoctadecanoyl-CoA => (2E)-Octadecenoyl-CoA. Reaction R07760: 3-Hydroxyoctadecanoyl-CoA <=> (2E)-Octadecenoyl-CoA + H2O [EC 4.2.1.134]. Catalysed by very-long-chain (3R)-3-hydroxyacyl-CoA dehydratase (HACD, PHS1, K10703).
(2E)-Octadecenoyl-CoA => Stearoyl-CoA. Reaction R07761: (2E)-Octadecenoyl-CoA + NADPH + H+ <=> Stearoyl-CoA + NADP+ [EC 1.3.1.93]. Catalysed by very-long-chain enoyl-CoA reductase (TER, TSC13, K10258).
Links Stearoyl-CoA and Oleoyl-CoA. Reaction R02222: Stearoyl-CoA + 2 Ferrocytochrome b5 + Oxygen + 2 H+ <=> Oleoyl-CoA + 2 Ferricytochrome b5 + 2 H2O [EC 1.14.19.1]. Catalysed by stearoyl-CoA desaturase (Delta-9 desaturase) (SCD, desC, K00507).
Links Oleoyl-CoA and Linoleoyl-CoA. Reaction R11043: Oleoyl-CoA + 2 Ferrocytochrome b5 + Oxygen + 2 H+ <=> Linoleoyl-CoA + 2 Ferricytochrome b5 + 2 H2O [EC 1.14.19.6]. Catalysed by omega-6 fatty acid desaturase / acyl-lipid omega-6 desaturase (Delta-12 desaturase) (FAD2, K10256).
Linoleoyl-CoA => gamma-Linolenoyl-CoA. Reaction R03814: Linoleoyl-CoA + 2 Ferrocytochrome b5 + Oxygen + 2 H+ <=> gamma-Linolenoyl-CoA + 2 Ferricytochrome b5 + 2 H2O [EC 1.14.19.3]. Catalysed by acyl-CoA 6-desaturase (Delta-6 desaturase) (FADS2, K10226).
Linoleoyl-CoA => (9Z,12Z,15Z)-Octadecatrienoyl-CoA. Reaction R12205: Linoleoyl-CoA + 2 Ferrocytochrome b5 + Oxygen + 2 H+ <=> (9Z,12Z,15Z)-Octadecatrienoyl-CoA + 2 Ferricytochrome b5 + 2 H2O [EC 1.14.19.-]. Catalysed by bifunctional Delta-12/omega-3 fatty acid desaturase (K22993); omega-3 fatty acid desaturase (Delta-15 desaturase) (FAD3, K23006).
(9Z,12Z,15Z)-Octadecatrienoyl-CoA => (6Z,9Z,12Z,15Z)-Octadecatetraenoyl-CoA. Reaction R07933: (9Z,12Z,15Z)-Octadecatrienoyl-CoA + 2 Ferrocytochrome b5 + Oxygen + 2 H+ <=> (6Z,9Z,12Z,15Z)-Octadecatetraenoyl-CoA + 2 Ferricytochrome b5 + 2 H2O [EC 1.14.19.3]. Catalysed by acyl-CoA 6-desaturase (Delta-6 desaturase) (FADS2, K10226).
Oleoyl-CoA => (6Z,9Z)-Octadecadienoyl-CoA. Reaction R12167: Oleoyl-CoA + 2 Ferrocytochrome b5 + Oxygen + 2 H+ <=> (6Z,9Z)-Octadecadienoyl-CoA + 2 Ferricytochrome b5 + 2 H2O [EC 1.14.19.3]. Catalysed by acyl-CoA 6-desaturase (Delta-6 desaturase) (FADS2, K10226).
Links Stearoyl-CoA and Oleoyl-CoA. Reaction R12048: Stearoyl-CoA + NADPH + H+ + Oxygen <=> Oleoyl-CoA + NADP+ + 2 H2O [EC 1.14.19.-]. Catalysed by NADPH-dependent stearoyl-CoA 9-desaturase (desA3, K22769); stearoyl-CoA 9-desaturase NADPH oxidoreductase (K22770).
L-Palmitoylcarnitine => Palmitoyl-CoA. Reaction R01923: Palmitoyl-CoA + L-Carnitine <=> CoA + L-Palmitoylcarnitine [EC 2.3.1.21]. Catalysed by carnitine O-palmitoyltransferase 1, liver isoform (CPT1A, K08765); carnitine O-palmitoyltransferase 2 (CPT2, K08766); carnitine O-palmitoyltransferase 1, muscle isoform (CPT1B, K19523); carnitine O-palmitoyltransferase 1, brain isoform (CPT1C, K19524).
(9Z,12Z,15Z,18Z,21Z)-Tetracosapentaenoyl-CoA => (6Z,9Z,12Z,15Z,18Z,21Z)-Tetracosahexaenoyl-CoA. Reaction R11110: (9Z,12Z,15Z,18Z,21Z)-Tetracosapentaenoyl-CoA + 2 Ferrocytochrome b5 + Oxygen + 2 H+ <=> (6Z,9Z,12Z,15Z,18Z,21Z)-Tetracosahexaenoyl-CoA + 2 Ferricytochrome b5 + 2 H2O [EC 1.14.19.3]. Catalysed by acyl-CoA 6-desaturase (Delta-6 desaturase) (FADS2, K10226).
(9Z,12Z,15Z,18Z)-Tetracosatetraenoyl-CoA => (6Z,9Z,12Z,15Z,18Z)-Tetracosapentaenoyl-CoA. Reaction R11111: (9Z,12Z,15Z,18Z)-Tetracosatetraenoyl-CoA + 2 Ferrocytochrome b5 + Oxygen + 2 H+ <=> (6Z,9Z,12Z,15Z,18Z)-Tetracosapentaenoyl-CoA + 2 Ferricytochrome b5 + 2 H2O [EC 1.14.19.3]. Catalysed by acyl-CoA 6-desaturase (Delta-6 desaturase) (FADS2, K10226).
Icosenoyl-CoA => (8Z,11Z)-Icosadienoyl-CoA. Reaction R12168: Icosenoyl-CoA + 2 Ferrocytochrome b5 + Oxygen + 2 H+ <=> (8Z,11Z)-Icosadienoyl-CoA + 2 Ferricytochrome b5 + 2 H2O [EC 1.14.19.3]. Catalysed by acyl-CoA 6-desaturase (Delta-6 desaturase) (FADS2, K10226).
(8Z,11Z)-Icosadienoyl-CoA => (5Z,8Z,11Z)-Icosatrienoyl-CoA. Reaction R12169: (8Z,11Z)-Icosadienoyl-CoA + 2 Ferrocytochrome b5 + Oxygen + 2 H+ <=> (5Z,8Z,11Z)-Icosatrienoyl-CoA + 2 Ferricytochrome b5 + 2 H2O [EC 1.14.19.44]. Catalysed by acyl-CoA (8-3)-desaturase (Delta-5 desaturase) (FADS1, K10224).
(11Z,14Z,17Z)-Icosatrienoyl-CoA => (8Z,11Z,14Z,17Z)-Icosatetraenoyl-CoA. Reaction R12170: (11Z,14Z,17Z)-Icosatrienoyl-CoA + 2 Ferrocytochrome b5 + Oxygen + 2 H+ <=> (8Z,11Z,14Z,17Z)-Icosatetraenoyl-CoA + 2 Ferricytochrome b5 + 2 H2O [EC 1.14.19.3]. Catalysed by acyl-CoA 6-desaturase (Delta-6 desaturase) (FADS2, K10226).
(8Z,11Z,14Z,17Z)-Icosatetraenoyl-CoA => (5Z,8Z,11Z,14Z,17Z)-Icosapentaenoyl-CoA. Reaction R11060: (8Z,11Z,14Z,17Z)-Icosatetraenoyl-CoA + 2 Ferrocytochrome b5 + Oxygen + 2 H+ <=> (5Z,8Z,11Z,14Z,17Z)-Icosapentaenoyl-CoA + 2 Ferricytochrome b5 + 2 H2O [EC 1.14.19.44]. Catalysed by acyl-CoA (8-3)-desaturase (Delta-5 desaturase) (FADS1, K10224).
(11Z,14Z)-Icosadienoyl-CoA => 8,11,14-Eicosatrienoyl-CoA. Reaction R12171: (11Z,14Z)-Icosadienoyl-CoA + 2 Ferrocytochrome b5 + Oxygen + 2 H+ <=> 8,11,14-Eicosatrienoyl-CoA + 2 Ferricytochrome b5 + 2 H2O [EC 1.14.19.3]. Catalysed by acyl-CoA 6-desaturase (Delta-6 desaturase) (FADS2, K10226).
8,11,14-Eicosatrienoyl-CoA => Arachidonyl-CoA. Reaction R11059: 8,11,14-Eicosatrienoyl-CoA + 2 Ferrocytochrome b5 + Oxygen + 2 H+ <=> Arachidonyl-CoA + 2 Ferricytochrome b5 + 2 H2O [EC 1.14.19.44]. Catalysed by acyl-CoA (8-3)-desaturase (Delta-5 desaturase) (FADS1, K10224).
Malonate => Malonyl-CoA. Reaction R12300: ATP + Malonate + CoA <=> AMP + Diphosphate + Malonyl-CoA [EC 6.2.1.76, 6.2.1.-]. Catalysed by malonyl-CoA/methylmalonyl-CoA synthetase (ACSF3, K18660).

Other orthologs on the map:
elongation of very long chain fatty acids protein 2 (ELOVL2, K10205) [EC 2.3.1.199]
elongation of very long chain fatty acids protein 5 (ELOVL5, K10244) [EC 2.3.1.199]
elongation of very long chain fatty acids protein 1 (ELOVL1, K10247) [EC 2.3.1.199]
elongation of very long chain fatty acids protein 3 (ELOVL3, K10248) [EC 2.3.1.199]
elongation of very long chain fatty acids protein 4 (ELOVL4, K10249) [EC 2.3.1.199]
elongation of very long chain fatty acids protein 7 (ELOVL7, K10250) [EC 2.3.1.199]
17beta-estradiol 17-dehydrogenase / 3alpha(17beta)-hydroxysteroid dehydrogenase (NAD+) / 3-oxoacyl-[acyl-carrier protein] reductase alpha subunit (HSD17B8, K13370) [EC 1.1.1.62, 1.1.1.239]

Other compounds on the map:
Acyl-carrier protein (C00229)
Eicosanoyl-CoA (C02041)
Linoleoyl-[acyl-carrier protein] (C16160)
alpha-Linolenoyl-ACP (C16161)
(7Z,10Z,13Z,16Z,19Z)-Docosapentaenoyl-CoA (C16166)
(7Z,10Z,13Z,16Z)-Docosatetraenoyl-CoA (C16170)
Docosanoyl-CoA (C16528)
Tetracosanoyl-CoA (C16529)
Docosenoyl-CoA (C16531)
Tetracosenoyl-CoA (C16532)
(13Z,16Z)-Docosadienoyl-CoA (C16645)
Ximenoyl-CoA (C17279)
Cerotoyl-CoA (C21932)
Montanoyl-CoA (C21934)
(7Z,10Z,13Z)-Docosatrienoyl-CoA (C21941)
(11Z,14Z,17Z,20Z,23Z)-Hexacosapentaenoyl-CoA (C21949)
(13Z,16Z,19Z,22Z,25Z)-Octacosapentaenoyl-CoA (C21951)
(8Z,11Z,14Z,17Z,20Z,23Z)-Hexacosahexaenoyl-CoA (C21953)
(10Z,13Z,16Z,19Z,22Z,25Z)-Octacosahexaenoyl-CoA (C21959)
(11Z,14Z,17Z,20Z)-Hexacosatetraenoyl-CoA (C21961)
(13Z,16Z,19Z,22Z)-Octacosatetraenoyl-CoA (C21963)
(8Z,11Z,14Z,17Z,20Z)-Hexacosapentaenoyl-CoA (C21965)
(10Z,13Z,16Z,19Z,22Z)-Octacosapentaenoyl-CoA (C21967)

The pathway described above: Fatty acid metabolism
KEGG reference pathway map01212

Modules:
beta-Oxidation, acyl-CoA synthesis (M00086)
Fatty acid elongation in endoplasmic reticulum (M00415)
Fatty acid biosynthesis, initiation (M00082)
Fatty acid biosynthesis, elongation (M00083)
Fatty acid elongation in mitochondria (M00085)
beta-Oxidation (M00087)
beta-Oxidation, peroxisome, VLCFA (M00861)
Fatty acid biosynthesis in mitochondria, animals (M00873)
Fatty acid biosynthesis in mitochondria, fungi (M00874)

Related pathways:
Citrate cycle (TCA cycle) (map00020)
